Canonical pathways linked to hNgb binders in a non-stress condition
Connecting the Dots in the Neuroglobin-Protein Interaction Network of an Unstressed and Ferroptotic Cell Death Neuroblastoma Model. Zoë P. Van Acker, et al. Cells. 2019 Aug;8(8):873. PMC6721670, F5

Canonical pathways linked to hNgb binders in a non-stress condition. Ingenuity Pathway Analysis on the 24 specific Ngb-binders reveals connections with inter alia the protein ubiquitination pathway, mTOR signaling, ER stress pathway, 14-3-3-mediated signaling, and glycolysis.

Candidate Homo sapiens genes, from OCR of the figure and alias matching: TEC, ELF4, RHO
